L-asparagine oxygenase
Rhea reaction RHEA:25772

Enzyme classification: EC 1.14.11.39, L-asparagine oxygenase
Equation: L-asparagine + 2-oxoglutarate + O2 = (2S,3S)-3-hydroxyasparagine + succinate + CO2
Left side:
- L-asparagine [L-asparagine zwitterion]: CHEBI:58048; formula C4H8N2O3, charge 0; SMILES NC(=O)C[C@H]([NH3+])C(=O)[O-]
- 2-oxoglutarate [2-oxoglutarate(2−)]: CHEBI:16810; formula C5H4O5, charge -2; SMILES O=C([O-])CCC(=O)C(=O)[O-]
- O2 [dioxygen]: CHEBI:15379; formula O2, charge 0; SMILES O=O
Right side:
- (2S,3S)-3-hydroxyasparagine [(3S)-3-hydroxy-L-asparagine zwitterion]: CHEBI:58850; formula C4H8N2O4, charge 0; SMILES NC(=O)[C@@H](O)[C@H]([NH3+])C(=O)[O-]
- succinate [succinate(2−)]: CHEBI:30031; formula C4H4O4, charge -2; SMILES O=C([O-])CCC(=O)[O-]
- CO2 [carbon dioxide]: CHEBI:16526; formula CO2, charge 0; SMILES O=C=O
Reaction SMILES (left to right): NC(=O)C[C@H]([NH3+])C(=O)[O-].O=C([O-])CCC(=O)C(=O)[O-].O=O>>NC(=O)[C@@H](O)[C@H]([NH3+])C(=O)[O-].O=C([O-])CCC(=O)[O-].O=C=O
Status: approved, chemically balanced.
Cross-references: MetaCyc RXN-14123; KEGG R10446

Enzymes curated in Swiss-Prot (1 proteins, 1 organisms):
- Streptomyces coelicolor (strain ATCC BAA-471 / A3(2) / M145): asnO, L-asparagine oxygenase (Q9Z4Z5; experimental; PMID:17373765)

Literature: PMID:17373765
